# Ascorbic acid Drug Metabolism Action Pathway (SMP0142602, PW144270)

Organism: Homo sapiens
Category: Drug Action

## Compounds and other labels in the diagram
Ascorbic acid